# AKR1C3
Organism: Homo sapiens
Protein name: Aldo-keto reductase family 1 member C3

Receptors in cell-cell communication lists:
- PTGDR (Prostaglandin D2 receptor): listed by OmniPath ligrecextra
- PTGDR2 (Prostaglandin D2 receptor 2): listed by OmniPath ligrecextra
- PTGFR (Prostaglandin F2-alpha receptor): listed by OmniPath ligrecextra; PMID 34949672, 21508345